Folate metabolism in Saccharomyces cerevisiae S288C
Subsystem of OptFlux repository model iTO977, a genome-scale metabolic model of Saccharomyces cerevisiae S288C. It holds 16 reactions and 9 genes.

1. GTP cyclohydrolase 1, EC 3.5.4.16
   GTP_C10H16N5O14P3 -> 7,8-dihydroneopterin 3'-triphosphate_C9H16N5O13P3 + formate_CH2O2  (cytoplasm)
   Genes: FOL2 [YGR267C]

2. Dihydroneopterin triphosphate pyrophosphorylase, EC 3.6.1.-
   7,8-dihydroneopterin 3'-triphosphate_C9H16N5O13P3 -> diphosphate_H4O7P2 + 7,8-dihydroneopterin 3'-phosphate_C9H14N5O7P  (cytoplasm)

3. ATPase GET3, EC 3.6.3.16
   7,8-dihydroneopterin 3'-phosphate_C9H14N5O7P -> phosphate_H3O4P + 7,8-dihydroneopterin_C9H13N5O4  (cytoplasm)
   Genes: GET3 [YDL100C]

4. Dihydroneopterin aldolase, EC 4.1.2.25
   7,8-dihydroneopterin_C9H13N5O4 -> 2-amino-6-(hydroxymethyl)-7,8-dihydropteridin-4-ol_C7H9N5O2 + glycolaldehyde_C2H4O2  (cytoplasm)
   Genes: FOL1 [YNL256W]

5. Dihydropteroate synthase, EC 2.5.1.15
   4-aminobenzoate_C7H7NO2 + 2-amino-6-(hydroxymethyl)-7,8-dihydropteridin-4-ol_C7H9N5O2 -> dihydropteroate_C14H14N6O3  (cytoplasm)
   Genes: FOL1 [YNL256W]

6. Dihydrofolate synthase, EC 6.3.2.12
   L-glutamate_C5H9NO4 + dihydropteroate_C14H14N6O3 + ATP_C10H16N5O13P3 -> phosphate_H3O4P + dihydrofolate_C19H21N7O6 + ADP_C10H15N5O10P2  (cytoplasm)

7. Folylpolyglutamate synthase, EC 6.3.2.17
   L-glutamate_C5H9NO4 + tetrahydrofolate_C19H23N7O6 + ATP_C10H16N5O13P3 <-> tetrahydrofolyl-(Glu)n_C24H30N8O9 + phosphate_H3O4P + ADP_C10H15N5O10P2  (cytoplasm)
   Genes: (RMA1 [YKL132C] or FOL3 [YMR113W]) or MET7 [YOR241W]

8. Dihydrofolate reductase, EC 1.5.1.3
   dihydrofolate_C19H21N7O6 + NADPH_C21H30N7O17P3 -> NADP(+)_C21H28N7O17P3 + tetrahydrofolate_C19H23N7O6  (cytoplasm)
   Genes: DFR1 [YOR236W]

9. 2-amino-4-hydroxy-6-hydroxymethyldihydropteridine pyrophosphokinase, EC 2.7.6.3
   2-amino-6-(hydroxymethyl)-7,8-dihydropteridin-4-ol_C7H9N5O2 + ATP_C10H16N5O13P3 -> (2-amino-4-hydroxy-7,8-dihydropteridin-6-yl)methyl trihydrogen diphosphate_C7H11N5O8P2 + AMP_C10H14N5O7P  (cytoplasm)
   Genes: FOL1 [YNL256W]

10. Dihydropteroate synthase, EC 2.5.1.15
   4-aminobenzoate_C7H7NO2 + (2-amino-4-hydroxy-7,8-dihydropteridin-6-yl)methyl trihydrogen diphosphate_C7H11N5O8P2 -> diphosphate_H4O7P2 + dihydropteroate_C14H14N6O3  (cytoplasm)
   Genes: FOL1 [YNL256W]

11. Alkaline phosphatase, EC 3.1.3.1
   7,8-dihydroneopterin 3'-triphosphate_C9H16N5O13P3 -> 3 phosphate_H3O4P + 7,8-dihydroneopterin_C9H13N5O4  (cytoplasm)
   Genes: PHO8 [YDR481C]

12. 5-formyltetrahydrofolate cyclo-ligase, EC 6.3.3.2
   10-formyltetrahydrofolate_C20H23N7O7 + ATP_C10H16N5O13P3 -> phosphate_H3O4P + ADP_C10H15N5O10P2 + 5-methyltetrahydrofolate_C20H25N7O6  (mitochondrion)

13. 5-formyltetrahydrofolate cyclo-ligase, EC 6.3.3.2
   10-formyltetrahydrofolate_C20H23N7O7 + ATP_C10H16N5O13P3 -> 5-methyltetrahydrofolate_C20H25N7O6 + phosphate_H3O4P + ADP_C10H15N5O10P2  (cytoplasm)

14. Aminodeoxychorismate synthase, EC 2.6.1.85
   chorismate_C10H10O6 + L-glutamine_C5H10N2O3 -> L-glutamate_C5H9NO4 + 4-amino-4-deoxychorismate_C10H11NO5  (cytoplasm)
   Genes: ABZ1 [YNR033W]

15. Aminodeoxychorismate lyase, EC 4.-.-.-
   4-amino-4-deoxychorismate_C10H11NO5 -> pyruvate_C3H4O3 + 4-aminobenzoate_C7H7NO2  (cytoplasm)

16. Dihydrofolate reductase, EC 1.5.1.3
   NADPH_C21H30N7O17P3 + dihydrofolate_C19H21N7O6 -> NADP(+)_C21H28N7O17P3 + tetrahydrofolate_C19H23N7O6  (mitochondrion)
   Genes: DFR1 [YOR236W]

Genes: FOL2, RMA1, FOL3, MET7, ABZ1, GET3, DFR1, FOL1, PHO8